Schematic illustration of polymers' self-assembly for targeting delivery of BSH and DOX into cancer cells
Remarkable Boron Delivery Of iRGD-Modified Polymeric Nanoparticles For Boron Neutron Capture Therapy. Jiejian Chen, et al. Int J Nanomedicine. 2019;14:8161-8177. PMC6790217, Figure 1

Schematic illustration of polymers' self-assembly for targeting delivery of BSH and DOX into cancer cells. (A) Synthetic scheme of iRGD-PEG-PCCL-B/DOX. (B) The working mechanism of the iRGD-mediated transport pathway.

Possible Homo sapiens genes, matched automatically to the figure's text: BHLHE22, TUBB4A, NRP1
